A tailoring enzyme of natural product biosynthesis.

Organism: Micromonospora echinospora
Cluster: calicheamicin (MIBiG BGC0000033)
Cofactors: SAM

Reaction 1: methylation. O-methylation of orsellenic acid, assumed to be bound to coenzyme A cofactor
  Cc1cc(O)cc(O)c1C(=O)SCCNC(=O)CCNC(=O)[C@H](O)C(C)(C)COP(=O)(O)OP(=O)(O)OC[C@H]1O[C@@H](n2cnc3c(N)ncnc32)[C@H](O)[C@@H]1OP(=O)(O)O => COc1cc(O)cc(C)c1C(=O)SCCNC(=O)CCNC(=O)[C@H](O)C(C)(C)COP(=O)(O)OP(=O)(O)OC[C@H]1O[C@@H](n2cnc3c(N)ncnc32)[C@H](O)[C@@H]1OP(=O)(O)O (Bound via thioester to coenzyme A) [intermediate]
  reaction SMARTS: [#6:1](-[#16:48]-[#6:49](-[#6:51]1:[#6:58](-[#8:59]):[#6:57]:[#6:55](-[#8:56]):[#6:54]:[#6:52]:1-[#6:53])=[#8:50])-[#6:2]-[#7:3]-[#6:4](-[#6:6]-[#6:7]-[#7:8]-[#6:9](-[#6@@:11](-[#6:13](-[#6:16]-[#8:17]-[#15:18](-[#8:21]-[#15:22](-[#8:25]-[#6:26]/[#6@@:27]1-[#6@@:42](\[#8:43]-[#15:44](-[#8:47])(-[#8:46])=[#8:45])-[#6@@:40](\[#8:41])-[#6@:29](/[#7:30]2:[#6:39]3:[#6:33](:[#6:34](:[#7:36]:[#6:37]:[#7:38]:3)-[#7:35]):[#7:32]:[#6:31]:2)-[#8:28]-1)(-[#8:24])=[#8:23])(-[#8:20])=[#8:19])(-[#6:15])-[#6:14])/[#8:12])=[#8:10])=[#8:5]>>[#6:1](-[#16:48]-[#6:49](-[#6:51]1:[#6:58](-[#8:59]-[#6]):[#6:57]:[#6:55](-[#8:56]):[#6:54]:[#6:52]:1-[#6:53])=[#8:50])-[#6:2]-[#7:3]-[#6:4](-[#6:6]-[#6:7]-[#7:8]-[#6:9](-[#6@@:11](-[#6:13](-[#6:16]-[#8:17]-[#15:18](-[#8:21]-[#15:22](-[#8:25]-[#6:26]/[#6@@:27]1-[#6@@:42](\[#8:43]-[#15:44](-[#8:46])(-[#8:47])=[#8:45])-[#6@@:40](\[#8:41])-[#6@:29](/[#7:30]2:[#6:39]3:[#6:33](:[#6:34](:[#7:36]:[#6:37]:[#7:38]:3)-[#7:35]):[#7:32]:[#6:31]:2)-[#8:28]-1)(-[#8:24])=[#8:23])(-[#8:20])=[#8:19])(-[#6:15])-[#6:14])/[#8:12])=[#8:10])=[#8:5]
  evidence: In vitro assay; doi:10.1002/cbic.201402119
Reaction 2: methylation. O-methylation of orsellenic acid, assumed to be bound to 4'-phosphopantetheine cofactor
  Cc1cc(O)cc(O)c1C(=O)SCCNC(=O)CCNC(=O)[C@H](O)C(C)(C)COP(=O)(O)O => COc1cc(O)cc(C)c1C(=O)SCCNC(=O)CCNC(=O)[C@H](O)C(C)(C)COP(=O)(O)O (Bound via thioester to 4'-phosphopantetheine (acyl carrier protein prosthetic group)) [intermediate]
  reaction SMARTS: [#6:1](-[#16:32]-[#6:31]-[#6:30]-[#7:29]-[#6:27](=[#8:28])-[#6:26]-[#6:25]-[#7:24]-[#6:22](=[#8:23])-[#6@:21](/[#8:33])-[#6:13](-[#6:15]-[#8:16]-[#15:17](-[#8:20])(-[#8:19])=[#8:18])(-[#6:14])-[#6:12])(-[#6:3]1:[#6:10](-[#8:11]):[#6:9]:[#6:7](-[#8:8]):[#6:6]:[#6:4]:1-[#6:5])=[#8:2]>>[#6:1](-[#16:32]-[#6:31]-[#6:30]-[#7:29]-[#6:27](=[#8:28])-[#6:26]-[#6:25]-[#7:24]-[#6:22](=[#8:23])-[#6@:21](/[#8:33])-[#6:13](-[#6:15]-[#8:16]-[#15:17](-[#8:20])(-[#8:19])=[#8:18])(-[#6:14])-[#6:12])(-[#6:3]1:[#6:10](-[#8:11]-[#6]):[#6:9]:[#6:7](-[#8:8]):[#6:6]:[#6:4]:1-[#6:5])=[#8:2]
  evidence: In vitro assay; doi:10.1002/cbic.201402119

References: doi:10.1002/cbic.201402119

The enzyme is CalO6, O-methyltransferase (MITE MITE0000006; uniprot Q8KND2, genpept AAM70356.1).